Decreased, Glucose oxidase enzyme activity
Key event 578, AOP-Wiki

Level of organisation: Molecular
Cell type: eukaryotic cell
Component: process glucose oxidase activity (GO:0046562), object D-glucono-1,5-lactone (CHEBI:16217), action decreased
Downstream events: Decreased, Hydrogen peroxide production

Part of:
- Decrease Glucose oxidase activity contributes to reduction of antiseptic in food and leads to colony loss/failure (AOP 86, as key event)